Protein kinase C-like 1 (PKC1, UniProt P24583)

Organism: Saccharomyces cerevisiae S288C
EC: 2.7.11.13

Function:
Protein serine/threonine kinase; essential for cell wall remodeling during growth; localized to sites of polarized growth and the mother-daughter bud neck; homolog of the alpha, beta, and gamma isoforms of mammalian protein kinase C (PKC). - Yeast Genome

Regulation:
GTP-binding protein RHO1 activates (+) Protein kinase C-like 1
Protein kinase C-like 1 activates (+) Phosphorylated serine/threonine-protein kinase BCK1/SLK1/SSP31